Pathway figure: The pro- and anti-inflammatory functions of pulmonary collectins in macrophages
Paper: Chemical and structural modifications of pulmonary collectins and their functional consequences. Elena N. Atochina-Vasserman, et al. Innate Immun. ;16(3):175-182. PMC4361894, Fig. 2
Text mining of the figure suggests these Homo sapiens genes: MAPK14, TLR9, LY96, MAPK11, TLR8, CHUK, MYD88, MAPK13, IKBKG, IRF6, TLR4, TLR6, TLR1, LRP1, SFTPD, PTPN6, IKBKB, TLR5, TLR10, SFTPA1, TLR7, MAPK12, TLR2, TLR3

Caption: A Model of the pro- and anti-inflammatory functions of pulmonary collectins in macrophages. Under non-inflammatory conditions, binding of the head domains of SP-A or of SP-D (remains in multimeric form in which the tail domains remain buried) to SIRP-1α induces the activation of tyrosine phosphatase SHP-1, resulting in blockage of the downstream signaling through p38 MAP kinase, potentially resulting in the blockages of NF-κB action and the inhibition of inflammatory function. Under inflammatory conditions, the production of NO leads to the formation of SNO–SP-D and the disruption of the multimeric structure. The tail domains now become exposed and bind to calreticulin/CD91. This results in p38 phosphorylation via calreticulin/CD91, potentially leading to NF-κB activation and the production of pro-inflammatory mediators. Binding of the collagenous tail of SP-A (globular head interacts with pathogens) to calreticulin/CD91 receptor complex stimulates cytokine production. Multimeric forms of SP-D, but not its trimers, bind a complex of TLR4/MD-2 and inhibit TLR4-mediated inflammatory responses caused by both smooth and rough serotypes of LPS, indicating that the inhibitory effect of SP-D is dependent upon the formation of its cruciform structure. SP-A inhibits inflammatory responses stimulated with smooth LPS by direct interactions with TLR2 and TLR4. SP-A binds to rough LPS and enhances TLR2/TLR4 inflammatory response through interaction with the adaptor molecule MyD88 (myeloid differentiation primary-response protein 88). The MyD88-dependent signaling pathway leads to the activation of NF-κB.
